enviPath rule 1-halo or 1-pseudohalo-s-Triazine > 1-hydroxy-s-Triazine: [#6]([H])([H])([H])-[#8:1]-[c:3]1[n:4][c:5](-[$([N]-[C]-[C]),$([N]-[C](-[C])-[C]),$([N]C([C])([C])[C]),$([N]-[C]-[C]-[C]-O-[C]):6])[n:7][c:8](-[$([N]-[C]-[C]),$([N]-[C](-[C])-[C]),$([N]-[C]-[C]-[C]-O-[C]),$([N]-[C](-[C])-[C]-[C]),$([N]):9])[n:10]1>>[#8:1]([H])-[c:3]1[n:4][c:5](-[$([N]-[C]-[C]),$([N]-[C](-[C])-[C]),$([N]C([C])([C])[C]),$([N]-[C]-[C]-[C]-O-[C]):6])[n:7][c:8](-[$([N]-[C]-[C]),$([N]-[C](-[C])-[C]),$([N]-[C]-[C]-[C]-O-[C]),$([N]-[C](-[C])-[C]-[C]),$([N]):9])[n:10]1

[#6]([H])([H])([H])-[#8:1]-[c:3]1[n:4][c:5](-[$([N]-[C]-[C]),$([N]-[C](-[C])-[C]),$([N]C([C])([C])[C]),$([N]-[C]-[C]-[C]-O-[C]):6])[n:7][c:8](-[$([N]-[C]-[C]),$([N]-[C](-[C])-[C]),$([N]-[C]-[C]-[C]-O-[C]),$([N]-[C](-[C])-[C]-[C]),$([N]):9])[n:10]1
[#8:1]([H])-[c:3]1[n:4][c:5](-[$([N]-[C]-[C]),$([N]-[C](-[C])-[C]),$([N]C([C])([C])[C]),$([N]-[C]-[C]-[C]-O-[C]):6])[n:7][c:8](-[$([N]-[C]-[C]),$([N]-[C](-[C])-[C]),$([N]-[C]-[C]-[C]-O-[C]),$([N]-[C](-[C])-[C]-[C]),$([N]):9])[n:10]1